AKR1B10P1 (Homo sapiens): relations recorded in Comparative Toxicogenomics Database

AKR1B10P1 is affected by 2,3,7,8-tetrachlorodibenzodioxine [PMID 26238291]; 3-Hydroxybenzo[a]pyrene [PMID 26238291]; benzo[a]pyrene [PMID 26238291].